adipoyl-CoA (Homo sapiens): relations recorded in Recon X
The pairs below are inferred automatically from reactions and complexes. Any citations are for those, not for the pair itself.

adipoyl-CoA is produced from adipic acid; coenzyme A(4-) [PMID 9827430, 15060085, 20560540].
adipoyl-CoA is used to produce acetyl-CoA(4-) [PMID 9827430, 15060085]; adipic acid [PMID 15007068, 18538142]; coenzyme A(4-) [PMID 15007068, 15060085, 18538142, 20560540]; hydrogen peroxide [PMID 9827430, 15060085]; succinyl-CoA(5-) [PMID 9827430, 15060085].
adipoyl-CoA reacts with (R)-carnitine [PMID 15060085, 20560540]; coenzyme A(4-) [PMID 9827430, 15060085].